L10_leader regulon
Streptococcus dysgalactiae subsp. equisimilis GGS_124, RegPrecise 3

Biological process: Ribosome biogenesis
Regulator family: RF00557
Regulog: L10_leader - Streptococcaceae
Regulator type: RNA regulatory element
Size: 2 genes in 1 operons
Method: comparative genomics reconstruction; positions are relative to the first gene's start codon

Regulated operons:
- rplJ-rplL. Element: GGTTTGATAAAAACT... at -113 (score 76.6). Genes: rplJ (SDEG_0853): LSU ribosomal protein L10p (P0); rplL (SDEG_0855): LSU ribosomal protein L7/L12 (P1/P2).
